Automatic matches of the figure's words to Homo sapiens gene names (unchecked): ELF2, EIF2A, EFS, HEY, PABPC1, MAL, AN, REST

Caption: The EIF2 signaling pathwayThe EIF2 signaling pathway color-coded for the expression pattern of key pathway mediators when comparing the high 17-HDHA and low paingroup and the low 17-HDHA and high pain group for the classical monocytes
Paper: Monocyte eukaryotic initiation factor 2 signaling differentiates 17-hydroxy-docosahexaenoic acid levels and pain. Peter R.W. Gowler, et al. iScience. 2025 Feb 21;28(2). PMC11848799, F2
Pathway figure: Monocyte eukaryotic initiation factor 2 signaling differentiates 17-hydroxy-docosahexaenoic acid levels and pain
